Pathway figure: The mechanism of PTX3 regulation of innate immunity and ferroptosis after LPS challenge
Paper: Pentraxin-3 modulates hepatocyte ferroptosis and the innate immune response in LPS-induced liver injury. Huitong Wang, et al. Mol Biomed. 2024 Dec;5(NA). PMC11638432, F6
Possible Homo sapiens genes, matched automatically to the figure's text: PTX3, CCL20, CCR6

Caption: Schematic of the mechanism of PTX3 regulation of innate immunity and ferroptosis after LPS challenge. This graph showed that hepatocyte deficiency in PTX3 heightened Tfrc and Ccl20 expression, thereby augmenting ferroptosis and attracting macrophages. Simultaneously, Ptx3 deficiency in macrophages fostered M1 polarization via NF-κB pathway activation. These aggregated macrophages significantly contributed to the elimination of detrimental agents, facilitating inflammation clearance. (By Figdraw.com, Agreement ID: OSWSTd4d8d)
